Viral egress
COVID-19 Disease Map. Organism: Homo sapiens.

Author: Marcio Acencio, Luxembourg Centre for Systens Biomedicine, University of Luxembourg Description: Set of pathways encompassing the replication cycle of SARS-CoV-2: attachment, entry, translation, transcription, replication, assembly and release.

Reactions and influences:
1. INDOLE-3-CARBINOL [epithelial cell] inhibits WWP1 [epithelial cell] (PMID 33762578)
2. SPART [epithelial cell] + WWP1 [epithelial cell] => WWP1:SPART [epithelial cell] (PMID 19580544)
3. WWP1 [epithelial cell] + 2xS {N:3} [epithelial cell] => WWP1:2xS {N:3 ubiquitinated} [epithelial cell] (possibly inhibited by WWP1:SPART [epithelial cell]; PMID 33762578)
4. nucleocapsid (2xN {oligomer}:(+)ss gRNA) [mature SARS-CoV-2 virion] => nucleocapsid (2xN {oligomer}:(+)ss gRNA) [mature SARS-CoV-2 virion] (stimulated by Ca+2 [epithelial cell], deacidified autolysosome [deacidified autolysosome]; requires WWP1:2xS {N:3 ubiquitinated} [epithelial cell]; PMID 33157038, 30185776)
5. WWP1:2xS {N:3 ubiquitinated} [epithelial cell] triggers viral release from host cell [extracellular region] (PMID 33762578)
6. nucleocapsid (2xN {oligomer}:(+)ss gRNA) [mature SARS-CoV-2 virion] => nucleocapsid (2xN {oligomer}:(+)ss gRNA) [mature SARS-CoV-2 virion] (PMID 31226023, 39580578)
7. nucleocapsid (2xN {oligomer}:(+)ss gRNA) [mature SARS-CoV-2 virion] => nucleocapsid (2xN {oligomer}:(+)ss gRNA) [mature SARS-CoV-2 virion] (stimulated by viral budding from Golgi membrane [epithelial cell]; PMID 31226023, 39580578)
8. nucleocapsid (2xN {oligomer}:(+)ss gRNA) [mature SARS-CoV-2 virion] => nucleocapsid (2xN {oligomer}:(+)ss gRNA) [mature SARS-CoV-2 virion] (stimulated by viral budding from Golgi membrane [epithelial cell], M(ub):E (M {ubiquitinated at K15}:E) [autophagosome]; PMID 33157038, 38569033)
9. nucleocapsid (2xN {oligomer}:(+)ss gRNA) [mature SARS-CoV-2 virion] triggers viral release from host cell [extracellular region] (PMID 30185776, 33157038)
10. nucleocapsid (2xN {oligomer}:(+)ss gRNA) [mature SARS-CoV-2 virion] triggers viral release from host cell [extracellular region] (PMID 39580578)
11. nucleocapsid (2xN {oligomer}:(+)ss gRNA) [mature SARS-CoV-2 virion] => nucleocapsid (2xN {oligomer}:(+)ss gRNA) [mature SARS-CoV-2 virion]
12. SPART [epithelial cell] + Nsp9 [epithelial cell] => SPART:Nsp9 [epithelial cell] (PMID 32353859)
13. autophagosome [autophagosome] + deacidified lysosome [lysosome] => deacidified autolysosome [deacidified autolysosome] (stimulated by ARL8B [lysosome], RAB7A [lysosome]; PMID 33157038, 35100873, 40396052)
14. deacidified autolysosome [deacidified autolysosome] triggers viral release from host cell [extracellular region] (PMID 33157038, 35100873, 40396052)
15. lysosome [lysosome] => deacidified lysosome [lysosome] (stimulated by E [lysosome], ORF3a [lysosome]; PMID 38569033, 34706264)
16. E [trans-Golgi network] => E [lysosome] (transport; stimulated by ARFRP1 [trans-Golgi network]; PMID 38569033)
17. 2xS {N:3} [immature SARS-CoV-2 virion] => 2xS1:S2 (S1:S2 {prefusion}) {N:3} [mature SARS-CoV-2 virion] (catalysed by FURIN [trans-Golgi network]; PMID 33229438)
18. E {N:5 ion channel} [endoplasmic reticulum-Golgi intermediate compartment] => E {N:5 ion channel} [endoplasmic reticulum-Golgi intermediate compartment] (inhibited by E {mutated T11A} [epithelial cell], BE-33:E (E {N:5 ion channel}:Berbamine (variant 33)) [endoplasmic reticulum-Golgi intermediate compartment]; PMID 34112954)
19. H+ [endoplasmic reticulum-Golgi intermediate compartment] => H+ [epithelial cell] (transport; requires E {N:5 ion channel} [endoplasmic reticulum-Golgi intermediate compartment]; PMID 32828269)
20. E {N:5 ion channel} [endoplasmic reticulum-Golgi intermediate compartment] + Berbamine (variant 33) [epithelial cell] => BE-33:E (E {N:5 ion channel}:Berbamine (variant 33)) [endoplasmic reticulum-Golgi intermediate compartment] (PMID 34112954)
21. E {N:5 ion channel} [endoplasmic reticulum-Golgi intermediate compartment] stimulates viral budding from Golgi membrane [epithelial cell] (PMID 39580578)
22. E [endoplasmic reticulum-Golgi intermediate compartment] => E [trans-Golgi network] (transport; stimulated by coat protein complex II (SEC24A:SEC24B:SEC24C:SEC24D) [endoplasmic reticulum-Golgi intermediate compartment]; PMID 38569033)
23. M [endoplasmic reticulum-Golgi intermediate compartment] => M {ubiquitinated at K15} [endoplasmic reticulum-Golgi intermediate compartment] (catalysed by RNF5 [endoplasmic reticulum-Golgi intermediate compartment]; inhibited by PSMD14 [endoplasmic reticulum-Golgi intermediate compartment]; PMID 35100873, 40396052)
24. M {ubiquitinated at K15} [endoplasmic reticulum-Golgi intermediate compartment] + E [endoplasmic reticulum-Golgi intermediate compartment] => M(ub):E (M {ubiquitinated at K15}:E) [endoplasmic reticulum-Golgi intermediate compartment] (PMID 35100873, 40396052)
25. M(ub):E (M {ubiquitinated at K15}:E) [endoplasmic reticulum-Golgi intermediate compartment] => M(ub):E (M {ubiquitinated at K15}:E) [autophagosome] (transport; PMID 35100873, 40396052)
26. ORF3a [endoplasmic reticulum-Golgi intermediate compartment] => ORF3a [lysosome] (PMID 33157038, 30185776)
27. E [endoplasmic reticulum-Golgi intermediate compartment] => E {N:5 ion channel} [endoplasmic reticulum-Golgi intermediate compartment] (PMID 33177698)
28. H+ [endoplasmic reticulum-Golgi intermediate compartment] stimulates Golgi lumen acidification [endoplasmic reticulum-Golgi intermediate compartment] (PMID 36482965)
29. Golgi lumen acidification [endoplasmic reticulum-Golgi intermediate compartment] inhibits virion maturation [endoplasmic reticulum-Golgi intermediate compartment] (PMID 33229438)
30. nucleocapsid ((+)ss gRNA:2xN {oligomer}) [endoplasmic reticulum-Golgi intermediate compartment] => nucleocapsid (2xN {oligomer}:(+)ss gRNA) [immature SARS-CoV-2 virion] (stimulated by virion maturation [endoplasmic reticulum-Golgi intermediate compartment]; PMID 31226023, 33229438)
31. nucleocapsid (2xN {oligomer}:(+)ss gRNA) [immature SARS-CoV-2 virion] => nucleocapsid (2xN {oligomer}:(+)ss gRNA) [immature SARS-CoV-2 virion] (inhibited by S [epithelial cell]; PMID 35100873, 40396052, 33229438)
32. M [endoplasmic reticulum-Golgi intermediate compartment] => M [immature SARS-CoV-2 virion] (PMID 31226023)
33. S [endoplasmic reticulum-Golgi intermediate compartment] => S [epithelial cell] (inhibited by E [endoplasmic reticulum-Golgi intermediate compartment], M [endoplasmic reticulum-Golgi intermediate compartment]; PMID 33229438)
34. 2xN {oligomer} => (degraded) (catalysed by TRIM21 [epithelial cell]; PMID 37185839)
35. E [endoplasmic reticulum-Golgi intermediate compartment] => E [immature SARS-CoV-2 virion] (PMID 31226023)
36. S [endoplasmic reticulum-Golgi intermediate compartment] => 2xS {N:3} [immature SARS-CoV-2 virion] (PMID 31226023)
37. ORF7a [endoplasmic reticulum-Golgi intermediate compartment] => ORF7a [immature SARS-CoV-2 virion] (PMID 31226023)
38. Nsp10 [endoplasmic reticulum-Golgi intermediate compartment] + ERGIC1 [endoplasmic reticulum-Golgi intermediate compartment] => ERGIC1:Nsp10 [endoplasmic reticulum-Golgi intermediate compartment] (PMID 32353859)

Genes: SPART, WWP1, SEC24A, SEC24B, SEC24C, SEC24D, PSMD1, ERGIC1, RAB7A, ARL8B, LAMP1, ARFRP1, RNF5, PSMD14, FURIN, TRIM21

Small molecules and drugs: Berbamine (variant 33), Ca+2, H+, INDOLE-3-CARBINOL

Outcomes and processes: viral release from host cell, viral budding from Golgi membrane, virion maturation, Golgi lumen acidification